MNXR150094: R07858

Reaction: beta-Isorenieratene (MNXM7128) = Isorenieratene (MNXM7453)
Not balanced or not checked.
Compounds:
- beta-Isorenieratene (MNXM7128; chebi:80461), C40H52, charge 0, SMILES CC1=CC=C(C)C(/C=C/C(C)=C/C=C/C(C)=C/C=C/C=C(C)/C=C/C=C(C)/C=C/C2=C(C)CCCC2(C)C)=C1C
- Isorenieratene (MNXM7453; chebi:80196), C40H48, charge 0, SMILES CC1=CC=C(C)C(/C=C/C(C)=C/C=C/C(C)=C/C=C/C=C(C)/C=C/C=C(C)/C=C/C2=C(C)C(C)=CC=C2C)=C1C

The same reaction in each source database:
- ModelSEED rxn07648 (R07858): beta-Isorenieratene = 4 H+ + Isorenieratene
